Organism: Rickettsia massiliae (strain Mtu5)

Sub-pathway: glycine from L-serine
Step 1 of 1: Serine hydroxymethyltransferase, gene glyA (RMA_1172), UniProt A8F2M5, EC 2.1.2.1
  (6R)-5,10-methylene-5,6,7,8-tetrahydrofolate + glycine + H2O = (6S)-5,6,7,8-tetrahydrofolate + L-serine [RHEA:15481]
  Cofactors: pyridoxal 5'-phosphate
  Location: Cytoplasm
  Function: Catalyzes the reversible interconversion of serine and glycine with tetrahydrofolate (THF) serving as the one-carbon carrier. This reaction serves as the major source of one-carbon groups required for the biosynthesis of purines, thymidylate, methionine, and other important biomolecules. Also exhibits THF-independent aldolase activity toward beta-hydroxyamino acids, producing glycine and aldehydes, via a retro-aldol mechanism.
  Evidence for the pathway: by sequence model

Pathway: glycine biosynthesis (amino-acid biosynthesis) in Rickettsia massiliae (strain Mtu5).
